Caption: Mechanism and role of 4PBA and YM155. (A) 4PBA. (B) YM155.ERS is a distress signal triggered due to accumulation of misfolded proteins in the ER. 4PBA (A), which is an ERS inhibitor in our study, played a role in inhibiting the UPR genes by acting as an agent and by reducing the protein misfolding in the ER and also aiding in apoptosis via cytochrome-c release. The post-apoptotic signaling, Survivin, is released from the mitochondria block cytochrome-c and inhibits the Caspases, which inhibits programmed cell death. (B) YM155, which is a Survivin inhibitor, was found to escalate apoptosis via the caspase3/7 pathway and aiding the free flow release of Caspases and facilitating cell death.
Paper: Interplay between Endoplasmic Reticular Stress and Survivin in Colonic Epithelial Cells. Rohit Gundamaraju, et al. Cells. 2018 Oct;7(10):171. PMC6210275, Figure 10
Pathway figure: Mechanism and role of 4PBA and YM155
